A drug

[Properties]
- Formula: C13H12N2O2
- Exact mass: 228.0899
- Mol weight: 228.25

[Efficacy]
- Anticoagulant, Platelet aggregation inhibitor, Thromboxane A2 (TXA2) synthase inhibitor

[Targets]
- TBXAS1 (CYP5A1)

[Pathways of the targets]
- Arachidonic acid metabolism (hsa00590)
- Platelet activation (hsa04611)

[Class]
- Blood modifier agent
- DG01950  Antithrombotic agent
- DG01712  Antiplatelet agent
- DG01516  Thromboxane A2 synthase inhibitor

The drug described above: Ozagrel (INN)
KEGG drug D08327
Also called: Cataclot (TN)

[Classification]
- Drug groups > Blood modifier agent > DG01950  Antithrombotic agent > DG01712  Antiplatelet agent > DG01516  Thromboxane A2 synthase inhibitor > DG01256  Ozagrel
- Target-based classification of drugs > Enzymes > Isomerases (EC5) > Thromboxane-A synthase > TBXAS1 (CYP5A1)

[Comment]
- Chemical structure group: DG01256
- Product (DG01256): D01683<JP> D01684<JP>

[Cross-references]
- CAS: 82571-53-7
- PubChem: 96025014
- LigandBox: D08327
- J-GLOBAL: J34.702G
